MNXR183283: reaction in the MetaNetX namespace

Reaction: AH2 (MNXM1102421) + 2 all-trans-retinal (MNXM1364167) = A (MNXM35) + 15,15'-dihydroxy-beta-carotene (MNXM97054)
Not balanced or not checked.
Compounds:
- AH2 (MNXM1102421; seedM:cpd11610)
- all-trans-retinal (MNXM1364167; chebi:17898), C20H28O, charge 0, SMILES CC1=C(/C=C/C(C)=C/C=C/C(C)=C/C=O)C(C)(C)CCC1
- A (MNXM35; chebi:13193), H4*, charge 0, SMILES [H][*]([H])([H])[H]
- 15,15'-dihydroxy-beta-carotene (MNXM97054; chebi:67228), C40H58O2, charge 0, SMILES CC1=C(/C=C/C(C)=C/C=C/C(C)=C/C(O)C(O)/C=C(C)/C=C/C=C(C)/C=C/C2=C(C)CCCC2(C)C)C(C)(C)CCC1

The same reaction in each source database:
- ModelSEED rxn39997: A + 15,15'-dihydroxy-beta-carotene = 2 Retinal + AH2
